Organism: Drosophila melanogaster

Steps in order:

Step 1. Phosphorylated PER rebinds to phosphorylated TIM
Once in the nucleus, phosphorylated Timeless (TIM) and Period (PER) reform their heterodimer.
Equation: Phospho (multi-site 2) PER:DCO + Phospho TIM -> Phospho TIM:Phospho (multi-site 2) PER:DCO
Compartment: nucleoplasm
Where:
  Phospho (multi-site 2) PER:DCO = complex of Phospho (multi-site 2) PER, DCO
  Phospho (multi-site 2) PER: with O-phospho-L-serine at 47, O-phospho-L-serine at 149, O-phospho-L-serine at 151, O-phospho-L-serine at 153
  Phospho TIM: with phosphorylated residue
  Phospho TIM:Phospho (multi-site 2) PER:DCO = complex of Phospho (multi-site 2) PER, DCO, Phospho TIM
Evidence (PubMed): 8596938, 8600384, 11430804, 16410523
Follows, from another pathway: Phosphorylated TIM transports from the cytosol to the nucleus
Followed by: step 2

Step 2. Phosphorylated PER binds to CLK
After Timeless (TIM) and Period (PER) reform their heterodimer, PER binds to the E-box bound Clock (CLK) protein. Transcription of the per, tim, vri, and Pdp1 target genes is now deactivated. It appears that PER directly binds to CLK, whereas itself and TIM do not bind to Cycle (CYC). PER binding to CLK is in itself not sufficient for inhibition.
Equation: DNA:CLK:CYC + Phospho TIM:Phospho (multi-site 2) PER:DCO -> Phospho TIM:DNA:CLK:CYC:Phospho (multi-site 2) PER:DCO
Compartment: nucleoplasm
Where:
  DNA:CLK:CYC = complex of CLK:CYC, DNA
  CLK:CYC = complex of CLK, CYC
  Phospho TIM:DNA:CLK:CYC:Phospho (multi-site 2) PER:DCO = complex of CLK, Phospho (multi-site 2) PER, CYC, DNA, DCO, Phospho TIM
Evidence (PubMed): 9808471, 17452449, 10409723, 10684876, 20159956
Followed by: step 3

Step 3. CLK is phosphorylated by DCO
Clock (CLK) protein is now phosphorylated on unknown serine/threonine residues by Casein kinase 1epsilon orthologue, Discs Overgrown (DCO). It is not yet known whether other kinases are involved in phosphorylating CLK, potentially brought to there via interactions with DCO and Period (PER) acting as scaffolding proteins. There is also evidence from mammalian systems that chromatin remodelling factors are brought in by the PER scaffold and are responsible for a sustained state of transcription inhibition in these genes.
Equation: Phospho TIM:DNA:CLK:CYC:Phospho (multi-site 2) PER:DCO + ATP -> Phospho TIM:DNA:Phospho CLK:CYC:Phospho (multi-site 2) PER:DCO + ADP
Compartment: nucleoplasm
Catalysed by: Phospho TIM:DNA:CLK:CYC:Phospho (multi-site 2) PER:DCO, protein serine/threonine kinase activity (active unit: DCO) (EC 2.7.11.-)
Where:
  Phospho TIM:DNA:Phospho CLK:CYC:Phospho (multi-site 2) PER:DCO = complex of Phospho CLK, Phospho (multi-site 2) PER, CYC, DNA, DCO, Phospho TIM
  Phospho CLK: with phosphorylated residue
Evidence (PubMed): 16603629, 17452449, 18474612, 19139270, 16543224
Followed by: step 4

Step 4. CLK:CYC heterodimer dissociates from per, tim, vri, and Pdp1 genes
The deactivation of the Clock (CLK):Cycle (CYC) heterodimer and subsequent deactivation of the per, tim, vri, and Pdp1 target genes causes the CLK:CYC heterodimer to be released from its binding to its target genes, sequestered in a stable complex with PER and TIM to reinforce the transcription inhibition. Towards the end of the night Period (PER) and Timeless (TIM) proteins are at their peak level.
Equation: Phospho TIM:DNA:Phospho CLK:CYC:Phospho (multi-site 2) PER:DCO -> Phospho TIM:Phospho CLK:CYC:Phospho (multi-site 2) PER:DCO + DNA
Compartment: nucleoplasm
Where:
  Phospho TIM:Phospho CLK:CYC:Phospho (multi-site 2) PER:DCO = complex of Phospho CLK, Phospho (multi-site 2) PER, CYC, DCO, Phospho TIM
Evidence (PubMed): 10409723, 16543224, 20159956
Followed by: step 5
Leads on, in another pathway, to: CRY is activated by light and binds to phosphorylated nuclear TIM; Nuclear PP2A dephosphorylates phosphorylated PER

Step 5. PDP1 replaces VRI as binder to Clk and cry genes
PAR domain protein-1 (PDP1) levels reach their peak between mid to late night. Vrille (VRI) levels decline during this time due to TIM:PER:DCO mediated repression of Clock (CLK) driven vri transcription. The decreasing ratio of VRI/PDP1 levels favours binding of PDP1 over VRI to the V/P boxes resulting in activation of Clk and cry transcription.
Equation: PDP1 + DNA:VRI -> DNA:PDP1 + VRI
Compartment: nucleoplasm
Where:
  DNA:VRI = complex of DNA, VRI
  DNA:PDP1 = complex of PDP1, DNA
Evidence (PubMed): 12546820, 12581523, 19726650
Leads on, in another pathway, to: CRY is activated by light and binds to phosphorylated nuclear TIM

Participating genes (7): Clk, Pdp1, cyc, dco, per, tim, vri

Pathway: Transcription repression by PER and activation by PDP1
Reactome R-DME-432501

Part of: Circadian Clock pathway

Spatzle (SPZ) dimer binding leads to Toll (TL) receptor homodimerisation and activation.
Evidence (PubMed): 16139204